Pathway figure: The Drosophila Hippo pathway
Paper: PML Surfs into HIPPO Tumor Suppressor Pathway. Sabrina Strano, et al. Front Oncol. 2013;3:36. PMC3585432, F1
Text mining of the figure suggests these Homo sapiens genes: ZYX, FRMD6, AMOT, F2, MST1, LATS2, RUNX2

Caption: (A) The Drosophila Hippo pathway. Signaling diagram of Hippo (Hpo) kinases cascade and of its modulation by apical transmembrane protein complexes and proteins involved in cell polarity control (Arrowed or blunted ends indicate activation or inhibition, respectively). (B) Role of YAP in the Hpo-like pathway in human. In mammals the relationships between Drosophila Hpo and Wts, are conserved in Mst1/2 (Hpo homologs) and Lats1/2 (Wts homolog). Lats1/2 phosphorylates YAP on different conserved motifs. Phosphorylation-dependent 14-3-3 binding and cytoplasmic retention are conserved in YAP, which inhibits it to enhance the transcriptional activation of pro-proliferation genes. Depending on the cellular context Lats1/2 phosphorylates YAP, increasing its transcriptional support to p73 to induce apoptosis. YAP can also be phosphorylated by other kinase, such as CDK1δ/ε promoting its subsequent protein proteasome-degradation. The retention of YAP at cytoplasmic level can also be exerted by sequestering the protein at the junctional level through the interaction with the AMOT protein.
